Organism: Lactobacillus rhamnosus GG
Source: RegPrecise 3
Regulator type: RNA regulatory element
Size: 1 genes in 1 operons
Method: comparative genomics reconstruction; positions are relative to the first gene's start codon

Regulated operons:
Operon atcL
  Element: TTTACTCAACATAGG... at -162 (score 56.1)
  atcL (LGG_01855): Calcium-transporting ATPase (EC 3.6.3.8)

Regulon: yybP-ykoY regulon
Regulator family: RF00080
Regulog: yybP-ykoY - Lactobacillaceae
